One subsystem of Corynebacterium tuberculostearicum strain DSM 44922 (BioModels MODEL2407310001), a genome-scale metabolic model of Corynebacterium tuberculostearicum: 3 reactions and 4 genes.
The model assigns no subsystems; reactions are grouped by the KEGG pathway of their KEGG reaction, so a group may be only a fragment of its pathway.

- H2O + NAD+ + Succinic semialdehyde => 2 H+ + NADH + Succinate in the cytosol. Succinate-semialdehyde dehydrogenase (NAD) (EC 1.2.1.16, 1.2.1.24), encoded by WP_179387092.1 or WP_179387122.1.
- H2O + NADP+ + Succinic semialdehyde => 2 H+ + NADPH + Succinate in the cytosol. Succinate-semialdehyde dehydrogenase (NADP) (EC 1.2.1.16, 1.2.1.79), encoded by WP_179387092.1 or WP_179387122.1.
- 2-Oxoglutarate + L-Tyrosine <=> 3-(4-Hydroxyphenyl)pyruvate + L-Glutamate in the cytosol. Tyrosine transaminase (EC 2.6.1.1, 2.6.1.5, 2.6.1.57, 2.6.1.9), encoded by WP_179387070.1 or WP_179387426.1.

Subsystem: Tyrosine metabolism